MNXR168792: fatty-acid peroxygenase

Reaction: tetradecanoate (MNXM314) + H2O2 (MNXM732620) = (2S)-hydroxytetradecanoate (MNXM35179) + H2O (WATER)
Mass and charge balanced.
Compounds:
- tetradecanoate (MNXM314; chebi:30807), C14H27O2, charge -1, SMILES CCCCCCCCCCCCCC(=O)[O-]
- H2O2 (MNXM732620; chebi:16240), H2O2, charge 0, SMILES [H]OO[H]
- (2S)-hydroxytetradecanoate (MNXM35179; chebi:85637), C14H27O3, charge -1, SMILES CCCCCCCCCCCC[C@H](O)C(=O)[O-]
- H2O (WATER; mnx:WATER), H2O, charge 0, SMILES [H]O[H]
EC numbers: 1.11.2.4 (fatty-acid peroxygenase)

The same reaction in each source database:
- Rhea 46032: tetradecanoate + H2O2 = (2S)-hydroxytetradecanoate + H2O
